Hes5 (MGI:MGI:104876)
GO-CAM causal activity model. Organism: Mus musculus.

Annotated activities:
- Hes5 has chromatin binding [GO_REF:0000008]
- Hes5 acts causally upstream of or within negative regulation of transcription by RNA polymerase II (input Cnp) [PMID 17006542]
- Hes5 acts causally upstream of or within cell adhesion (occurs in neural tube) [PMID 15496443]
- Hes5 acts causally upstream of or within cell maturation (occurs in neural tube; results in maturation of radial glial cell) [PMID 15496443]
- Hes5 acts causally upstream of or within inner ear receptor cell stereocilium organization [PMID 21300049]
- Hes5 acts causally upstream of or within central nervous system myelination (occurs in brain) [PMID 17006542]
- Hes5 acts causally upstream of or within positive regulation of transcription by RNA polymerase II (input Prdm8) [PMID 19050759]
- Hes5 acts causally upstream of or within positive regulation of transcription by RNA polymerase II (input Neurog2) [PMID 19050759]
- Hes5 acts causally upstream of or within positive regulation of BMP signaling pathway [PMID 18579678]
- Hes5 acts causally upstream of or within oligodendrocyte development (occurs in brain; results in development of oligodendrocyte) [PMID 17006542]
- Hes5 acts causally upstream of or within smoothened signaling pathway (occurs in retina) [PMID 19124651]
- Hes5 acts causally upstream of or within neural tube development (results in development of tail neural tube) [PMID 10804175]
- Hes5 acts causally upstream of or within glial cell fate commitment (occurs in retina; results in commitment to Mueller cell) [PMID 10821751]
- Hes5 acts causally upstream of or within regulation of cell differentiation [PMID 18048645]
- Hes5 acts causally upstream of or within regulation of myelination [PMID 17006542]
- Hes5 acts causally upstream of or within regulation of epithelial cell proliferation [PMID 21300049]
- Hes5 acts causally upstream of or within negative regulation of transcription by RNA polymerase II (input Mbp) [PMID 17006542]
- Hes5 acts causally upstream of or within regulation of neurogenesis [PMID 10804175, PMID 19050759]
- Hes5 acts causally upstream of or within negative regulation of neuron differentiation (occurs in embryo) [PMID 10205173]
- Hes5 acts causally upstream of or within negative regulation of transcription by RNA polymerase II (occurs in telencephalon; input Prdm8) [PMID 19050759]
- Hes5 acts causally upstream of or within negative regulation of neuron differentiation (occurs in neural tube) [PMID 15496443]
- Hes5 acts causally upstream of or within negative regulation of inner ear auditory receptor cell differentiation [PMID 11425898]
- Hes5 acts causally upstream of or within negative regulation of transcription by RNA polymerase II (occurs in telencephalon; input Neurog2) [PMID 19050759]
- Hes5 acts causally upstream of or within telencephalon development (results in development of telencephalon) [PMID 20431123]
- Hes5 acts causally upstream of or within negative regulation of transcription by RNA polymerase II [GO_REF:0000008]
- Hes5 acts causally upstream of or within positive regulation of transcription by RNA polymerase II (input Prdm16) [PMID 19050759]
- Hes5 acts causally upstream of or within negative regulation of oligodendrocyte differentiation [PMID 17006542]
- Hes5 acts causally upstream of or within Notch signaling pathway [PMID 25535395]
- Hes5 acts causally upstream of or within negative regulation of transcription by RNA polymerase II (input Ugt8a) [PMID 17006542]
- Hes5 acts causally upstream of or within negative regulation of neuron differentiation (occurs in telencephalon) [PMID 20431123]
- Hes5 acts causally upstream of or within establishment of epithelial cell polarity [PMID 21300049]
- Hes5 acts causally upstream of or within telencephalon development (results in development of choroid invagination) [PMID 18579678]
- Hes5 acts causally upstream of or within negative regulation of inner ear auditory receptor cell differentiation (occurs in cochlea) [PMID 21300049]
Other statements:
- CNS neuron (sensu Vertebrata)